Possible Homo sapiens genes, matched automatically to the figure's text: MAP2K7, MAP2K1, MAP2K2, EPHB2, MAPK1, MAPK3, ITGB4, MTUS2, MTUS1, NECTIN4, CD274, AZIN2, GADL1

Caption: ITGB4 plays a vital role in BLCA sequential therapies. A mechanism diagram depicting that the highly expressed ITGB4 in cisplatin-resistant BLCA activated the MEK/ERK pathway through tyrosine-1510 phosphorylation, upregulated the expression level of PD-L1 in BLCA, and caused anti-PD-1 treatment resistance. Meanwhile, the overexpressed ITGB4 was positively correlated to NECTIN4, promoting the sensitivity of BLCA to enfortumab vedotin treatment
Paper: Integrin β4 drives immune evasion and therapeutic resistance to PD-1 blockade in bladder cancer via MEK/ERK signaling. Pingxia Lin, et al. J Biol Chem. 2026 Jan;302(1). PMC12753226, F6
Pathway figure: ITGB4 plays a vital role in BLCA sequential therapies
